Nod2 (MGI:MGI:2429397)
GO-CAM causal activity model. Organism: Mus musculus.

Annotated activities:
- Nod2 acts causally upstream of or within negative regulation of interleukin-2 production [mutant phenotype: PMID 19139201]
- Nod2 acts causally upstream of or within nucleotide-binding oligomerization domain containing 2 signaling pathway [sequence orthology: GO_REF:0000008]
- Nod2 acts causally upstream of or within positive regulation of transcription by RNA polymerase II [sequence orthology: GO_REF:0000008]
- Nod2 acts causally upstream of or within response to muramyl dipeptide (occurs in macrophage) [direct assay: PMID 15220916]
- Nod2 acts causally upstream of or within positive regulation of JNK cascade [direct assay, sequence orthology: PMID 17187069, PMID 18261938]
- Nod2 acts causally upstream of or within negative regulation of canonical NF-kappaB signal transduction (occurs in macrophage) [mutant phenotype: PMID 15220916]
- Nod2 acts causally upstream of or within cellular response to peptidoglycan [mutant phenotype: PMID 16949315]
- Nod2 acts causally upstream of or within immunoglobulin production involved in immunoglobulin-mediated immune response [mutant phenotype: PMID 15692051]
- Nod2 acts causally upstream of or within positive regulation of MAPK cascade [mutant phenotype: PMID 15692051]
- Nod2 acts causally upstream of or within innate immune response in mucosa [mutant phenotype: PMID 15692051]
- Nod2 acts causally upstream of or within positive regulation of canonical NF-kappaB signal transduction (occurs in macrophage) [mutant phenotype: PMID 15220916]
- Nod2 acts causally upstream of or within negative regulation of tumor necrosis factor production [mutant phenotype: PMID 19139201]
- Nod2 acts causally upstream of or within response to exogenous dsRNA (occurs in macrophage) [mutant phenotype: PMID 15692051]
- Nod2 acts causally upstream of or within positive regulation of humoral immune response mediated by circulating immunoglobulin [mutant phenotype: PMID 15692051]
- Nod2 acts causally upstream of or within positive regulation of tumor necrosis factor production [direct assay, sequence orthology: PMID 17187069, PMID 18261938]
- Nod2 acts causally upstream of or within defense response to Gram-positive bacterium (input Staphylococcus aureus subsp. aureus MW2) [mutant phenotype: PMID 19139201]
- Nod2 acts causally upstream of or within negative regulation of type II interferon production [mutant phenotype: PMID 15220916, PMID 19139201]
- Nod2 acts causally upstream of or within regulation of neutrophil chemotaxis [mutant phenotype: PMID 19139201]
- Nod2 acts causally upstream of or within positive regulation of innate immune response [mutant phenotype: PMID 15692051]
- Nod2 acts causally upstream of or within activation of immune response [mutant phenotype: PMID 15692051]
- Nod2 acts causally upstream of or within negative regulation of interleukin-12 production [direct assay, mutant phenotype: PMID 15220916, PMID 16949315]
- Nod2 acts causally upstream of or within defense response to Gram-positive bacterium [mutant phenotype: PMID 15692051]
- Nod2 acts causally upstream of or within positive regulation of ERK1 and ERK2 cascade [direct assay, mutant phenotype: PMID 18261938, PMID 22033934]
- Nod2 acts causally upstream of or within positive regulation of phagocytosis [mutant phenotype: PMID 19139201]
- Nod2 acts causally upstream of or within positive regulation of xenophagy (occurs in dendritic cell) [mutant phenotype: PMID 22033934]
- Nod2 acts causally upstream of or within positive regulation of stress-activated MAPK cascade [direct assay, sequence orthology: PMID 17187069, PMID 18261938]
- Nod2 acts causally upstream of or within negative regulation of inflammatory response to antigenic stimulus [mutant phenotype: PMID 16949315]
- Nod2 acts causally upstream of or within positive regulation of biosynthetic process of antibacterial peptides active against Gram-positive bacteria [mutant phenotype: PMID 15692051]
- Nod2 acts causally upstream of or within detection of muramyl dipeptide [sequence orthology: GO_REF:0000008]
- Nod2 acts causally upstream of or within negative regulation of interleukin-18 production [mutant phenotype: PMID 15220916]
- Nod2 acts causally upstream of or within positive regulation of canonical NF-kappaB signal transduction [sequence orthology: GO_REF:0000008]
- Nod2 acts causally upstream of or within positive regulation of peptidyl-tyrosine phosphorylation [mutant phenotype: PMID 15692051]
- Nod2 acts causally upstream of or within positive regulation of antibacterial peptide biosynthetic process [direct assay: PMID 18167348]
- Nod2 acts causally upstream of or within response to peptidoglycan [direct assay: PMID 15220916]
- Nod2 acts causally upstream of or within defense response to Gram-positive bacterium (input Staphylococcus aureus subsp. aureus MSSA476) [mutant phenotype: PMID 19139201]
- Nod2 acts causally upstream of or within negative regulation of toll-like receptor 2 signaling pathway [mutant phenotype: PMID 15220916]
- Nod2 acts causally upstream of or within response to lipopolysaccharide [mutant phenotype: PMID 14560001]
- Nod2 acts causally upstream of or within positive regulation of interleukin-6 production [direct assay: PMID 18261938]
- Nod2 acts causally upstream of or within positive regulation of interleukin-12 production [direct assay: PMID 15220916]
- Nod2 acts causally upstream of or within macrophage inflammatory protein-1 alpha production (occurs in serum) [mutant phenotype: PMID 19139201]
- Nod2 acts causally upstream of or within response to lipopolysaccharide (occurs in macrophage) [mutant phenotype: PMID 15692051]
- Nod2 acts causally upstream of or within regulation of inflammatory response [mutant phenotype: PMID 19218085]
- Nod2 acts causally upstream of or within positive regulation of xenophagy (occurs in macrophage) [mutant phenotype: PMID 22033934]
- Nod2 acts causally upstream of or within negative regulation of T cell mediated immunity [mutant phenotype: PMID 16949315]
- Nod2 has muramyl dipeptide binding; occurs in epithelial cell [direct assay: PMID 18167348]
- Nod2 has pattern recognition receptor activity; part of positive regulation of canonical NF-kappaB signal transduction [direct assay: PMID 18261938]
- Nod2 has pattern recognition receptor activity; part of positive regulation of non-canonical NF-kappaB signal transduction (occurs in macrophage) [mutant phenotype: PMID 22033934]
- Nod2 has protein binding; input Card9 [physical interaction: PMID 17187069]
- Nod2 has protein binding; input Olfm4 [physical interaction: PMID 20534456]